MNXR171075: reaction in the MetaNetX namespace

Reaction: L-asparaginyl-[protein] (MNXM1090565) + ADP-beta-D-ribose (MNXM1104545) = N(4)-(ADP-D-ribosyl)-L-asparaginyl-[protein] (MNXM1091032) + H2O (WATER)
Not balanced or not checked.

The same reaction in each source database:
- Rhea 58252: N(4)-(ADP-D-ribosyl)-L-asparaginyl-[protein] + H2O = L-asparaginyl-[protein] + ADP-D-ribose
